CPD-415 (cpd24471) in ModelSEED biochemistry

formula C16H28O7PR, charge -2; SMILES *CCCCCCCCCCCCC(=O)OCC(=O)COP(=O)([O-])[O-]

Synonyms: a 1-long-chain acyl-glycerone 3-phosphate

MetaCyc CPD-415

Formed in:
- Glycerone-phosphate + ACYL-COA <=> CoA + CPD-415 (rxn17472, EC 2.3.1.42)
- NADP + LC-ACYL-SN-GLYCEROL-3P <=> NADPH + H+ + CPD-415 (rxn42468)
- Glycerone-phosphate + Long-Chain-Acyl-CoAs <=> CoA + CPD-415 (rxn48179)
Consumed in:
- CPD-415 + Long-chain-alcohols <=> H+ + 1-alkyl-glycerone 3-phosphate + Long-Chain-Fatty-Acids (rxn47814, EC 2.5.1.26)